Organism: Sulfurimonas denitrificans (strain ATCC 33889 / DSM 1251) (Thiomicrospira denitrificans (strain ATCC 33889 / DSM 1251))

Sub-pathway: (S)-dihydroorotate from bicarbonate
Step 2 of 3: Aspartate carbamoyltransferase catalytic subunit, gene pyrB (Suden_0461), UniProt Q30TD9, EC 2.1.3.2
  carbamoyl phosphate + L-aspartate = N-carbamoyl-L-aspartate + phosphate + H(+) [RHEA:20013]
  Function: Catalyzes the condensation of carbamoyl phosphate and aspartate to form carbamoyl aspartate and inorganic phosphate, the committed step in the de novo pyrimidine nucleotide biosynthesis pathway.
  Evidence for the pathway: by sequence model

Sub-pathway: orotate from (S)-dihydroorotate (quinone route)
Step 1 of 1: Dihydroorotate dehydrogenase (quinone), gene pyrD (Suden_1224), UniProt Q30R79, EC 1.3.5.2
  (S)-dihydroorotate + a quinone = orotate + a quinol [RHEA:30187]
  Cofactors: FMN
  Location: Cell membrane; Peripheral membrane protein
  Evidence for the pathway: by sequence model

Sub-pathway: UMP from orotate
Step 1 of 2: Orotate phosphoribosyltransferase, gene pyrE (Suden_2068), UniProt Q30NT9, EC 2.4.2.10
  orotidine 5'-phosphate + diphosphate = orotate + 5-phospho-alpha-D-ribose 1-diphosphate [RHEA:10380]
  Cofactors: Mg(2+)
  Function: Catalyzes the transfer of a ribosyl phosphate group from 5-phosphoribose 1-diphosphate to orotate, leading to the formation of orotidine monophosphate (OMP).
  Evidence for the pathway: by sequence model
Step 2 of 2: Orotidine 5'-phosphate decarboxylase, gene pyrF (Suden_1447), UniProt Q30QK7, EC 4.1.1.23
  orotidine 5'-phosphate + H(+) = UMP + CO2 [RHEA:11596]
  Function: Catalyzes the decarboxylation of orotidine 5'-monophosphate (OMP) to uridine 5'-monophosphate (UMP).
  Evidence for the pathway: by sequence model

Pathway: UMP biosynthesis via de novo pathway (pyrimidine metabolism) in Sulfurimonas denitrificans (strain ATCC 33889 / DSM 1251) (Thiomicrospira denitrificans (strain ATCC 33889 / DSM 1251)).
